EC 1.2.1.8: betaine-aldehyde dehydrogenase (BRENDA) (part 2 of 6)
Reaction: Betaine aldehyde + NAD+ + H2O = betaine + NADH + 2 H+

Vojtechova, M.; Hanson, A.D.; Munoz-Clares, R.A. Betaine-aldehyde dehydrogenase from amaranth leaves efficiently catalyzes the NAD-dependent oxidation of dimethylsulfoniopropionaldehyde to dimethylsulfoniopropionate (1997), Arch. Biochem. Biophys., 337, 81-88.
Organisms: Amaranthus caudatus, Amaranthus hypochondriacus
Reaction and mechanism: betaine aldehyde + NAD+ + H2O = betaine + NADH + 2 H+ (steady-state ordered bi bi or rapid equilibrium mechanism) [Amaranthus hypochondriacus]
Natural substrates and products: betaine aldehyde + NAD+ + H2O -> betaine + NADH [Amaranthus caudatus]; betaine aldehyde + NAD+ + H2O -> betaine + NADH (enzyme catalyzes the final irreversible step in the synthesis of glycine betaine) [Amaranthus hypochondriacus]
Substrates and products: 3-dimethylsulfoniopropionaldehyde + NAD+ + O2 => 3-dimethylsulfoniopropionate + NADH (steady state bi bi mechanism with ordered addition of substrates and random release of products) [Amaranthus hypochondriacus]; 4-aminobutyraldehyde + NAD+ + H2O -> 4-aminobutyrate + NADH [Amaranthus hypochondriacus]; betaine aldehyde + NAD+ + H2O => betaine + NADH [Amaranthus hypochondriacus]
Inhibitors (-): 3-dimethylsulfoniopropionaldehyde (at high concentrations) [Amaranthus hypochondriacus]; AMP [Amaranthus hypochondriacus]; choline [Amaranthus hypochondriacus]; NADH [Amaranthus hypochondriacus]
KM: 0.0027 mM for 3-dimethylsulfoniopropionaldehyde [Amaranthus hypochondriacus]; 0.011 mM for NAD+ (reaction with betaine aldehyde) [Amaranthus hypochondriacus]; 0.0133 mM for NAD+ (reaction with 3-dimethylsulfoniopropionaldehyde) [Amaranthus hypochondriacus]; 0.0937 mM for Betaine aldehyde [Amaranthus hypochondriacus]
Source tissue: leaf [Amaranthus hypochondriacus, Amaranthus caudatus]

Chern, M.K.; Pietruszko, R. Evidence for mitochondrial localization of betaine aldehyde dehydrogenase in rat liver: purification, characterization, and comparison with human cytoplasmic E3 isozyme (1999), Biochem. Cell Biol., 77, 179-187.
Organisms: Homo sapiens, Rattus norvegicus
Protein: aldehyde dehydrogenase E3 isoenzyme is a betaine aldehyde dehydrogenase [Homo sapiens]
Natural substrates and products: betaine aldehyde + NAD+ + H2O -> betaine + NADH (the enzyme has an important function in the metabolism of choline to betaine, a major osmolyte. Betaine is also important in mammalian organisms as a major methyl group donor and nitrogen source) [Rattus norvegicus]
Substrates and products: 4-aminobutyraldehyde + NAD+ + H2O -> 4-aminobutyrate + NADH [Homo sapiens, Rattus norvegicus]; acetaldehyde + NAD+ + H2O -> acetate + NADH + H+ [Homo sapiens, Rattus norvegicus]; betaine aldehyde + NAD+ + H2O -> betaine + NADH [Homo sapiens, Rattus norvegicus]; glycolaldehyde + NAD+ + H2O -> glycolate + NADH [Homo sapiens, Rattus norvegicus]
Inhibitors (-): cimetidine [Homo sapiens, Rattus norvegicus]
Ki: 0.001 mM for cimetidine [Homo sapiens]; 0.033 mM for cimetidine [Rattus norvegicus]
KM: 0.004 mM for 4-Aminobutyraldehyde (mitochondrial enzyme) [Rattus norvegicus]; 0.005 mM for 4-Aminobutyraldehyde [Homo sapiens]; 0.014 mM for acetaldehyde [Rattus norvegicus]; 0.034 mM for NAD+ (mitochondrial enzyme) [Rattus norvegicus]; 0.035 mM for NAD+ [Homo sapiens]; 0.05 mM for acetaldehyde [Homo sapiens]; 0.118 mM for Betaine aldehyde (mitochondrial enzyme) [Rattus norvegicus]; 0.153 mM for glycolaldehyde [Rattus norvegicus]; 0.24 mM for glycolaldehyde [Homo sapiens]; 0.26 mM for Betaine aldehyde [Rattus norvegicus]
Specific activity: 3.3 µmol/min/mg [Rattus norvegicus]
Localisation: cytoplasm [Rattus norvegicus]; cytoplasm (NAD+-linked aldehyde dehydrogenase E3 isoenzyme) [Homo sapiens]; mitochondrion [Rattus norvegicus]
Source tissue: liver [Homo sapiens, Rattus norvegicus]
Subunits: x * 54000, SDS-PAGE [Homo sapiens]; x * 53000 + x * 59000, SDS-PAGE [Rattus norvegicus]
Molecular weight: 53000 Da (x * 53000 + x * 59000, SDS-PAGE) [Rattus norvegicus]; 54000 Da (x * 54000, SDS-PAGE) [Homo sapiens]; 59000 Da (x * 53000 + x * 59000, SDS-PAGE) [Rattus norvegicus]; 230000 Da [Homo sapiens]

Dragolovich, J.; Pierce, S.K. Characterization of partially purified betaine aldehyde dehydrogenase from horseshoe crab (Limulus polyphemus) cardiac mitochondria (1994), J. Exp. Zool., 270, 417-425.
Organisms: Limulus polyphemus
Natural substrates and products: betaine aldehyde + NAD+ + H2O -> betaine + NADH
Substrates and products: betaine aldehyde + NADP+ + H2O -> betaine + NADPH
Cofactors: NAD+ (NAD+ is preferred over NADP+); NADP+ (NAD+ is preferred over NADP+)
Metals and ions: Ca2+ (increase of concentration from 0 to 0.00075 mM produces a 2fold increase in activity); K+ (stimulates)
Inhibitors (-): Ca2+ (above 0.00075 mM); glycine betaine
KM: 0.133 mM for Betaine aldehyde; 0.267 mM for NADP+
Specific activity: 213 µmol/min/mg
Localisation: mitochondrion
Source tissue: heart
pH optimum: 7.5
pH range: 7-8 (pH 7.0: about 35% of maximal activity, pH 8.0: about 70% of maximal activity)
Temperature optimum: 25 °C
Temperature range: 20-40 °C (20°C: about 45% of maximal activity, 40°C: about 70% of maximal activity)

Gonzalez-Segura, L.; Velasco-Garcia, R.; Munoz-Clares, R.A. Modulation of the reactivity of the essential cysteine residue of betaine aldehyde dehydrogenase from Pseudomonas aeruginosa (2002), Biochem. J., 361, 577-585.
Organisms: Pseudomonas aeruginosa
Substrates and products: betaine aldehyde + NADP+ + H2O => betaine + NADPH + H+ (the enzyme has evolved a complex mechanism, involving several conformational rearrangements of the active site, to suit the reactivity of the essential thiol to the availability of dinucleotide and sunstrate)
Cofactors: NADP+
Inhibitors (-): methyl methanethiosulphonate (pH-dependence of the second-order rate constant of inactivation suggests that at low pH values the essential Cys exists as thiolate by the formation of an ion pair with a positively charged residue)
Names used: BADH

Li, Q.L.; Gao, X.R.; Yu, X.H.; Wang, X.Z.; An, L.J. Molecular cloning and characterization of betaine aldehyde dehydrogenase gene from Suaeda liaotungensis and its use in improved tolerance to salinity in transgenic tobacco (2003), Biotechnol. Lett., 25, 1431-1436.
Organisms: Suaeda liaotungensis
Protein: BADH (Q8W5A1)
Cloning: expression in Nicotiana tabacum 89. Tobacco expressing BADH survives on Murashige-Skoog medium containing 200 mM NaCl, whereas the untransformed plants turn yellow after 20 d and die

Yilmaz, J.L.; Bulow, L. Enhanced stress tolerance in Escherichia coli and Nicotiana tabacum expressing a betaine aldehyde dehydrogenase/choline dehydrogenase fusion protein (2002), Biotechnol. Prog., 18, 1176-1182.
Organisms: Escherichia coli
Natural substrates and products: betaine aldehyde + NAD+ + H2O -> betaine + NADH + H+ (the osmoprotective compound glycine betaine is produced from choline by two enzymes. Choline dehydrogenase oxidizes choline to betaine aldehyde and then further to glycine betaine, while betaine aldehyde dehydrogenase facilitates the conversion of betaine aldehyde to glycine betaine)
Substrates and products: betaine aldehyde + NAD+ + H2O -> betaine + NADH + H+
Cofactors: NAD+
KM: 0.15 mM for Betaine aldehyde (pH 7.5, 20°C, native betaine-aldehyde dehydrogenase or betaine aldehyde dehydrogenase/choline dehydrogenase fusion protein)
Subunits: 2 * 117000, betaine aldehyde dehydrogenase/choline dehydrogenase fusion protein, SDS-PAGE
Molecular weight: 117000 Da (2 * 117000, betaine aldehyde dehydrogenase/choline dehydrogenase fusion protein, SDS-PAGE); 250000 Da (betaine aldehyde dehydrogenase/choline dehydrogenase fusion protein, gel filtration)
pH optimum: 8.5
Cloning: construction of a betaine aldehyde dehydrogenase/choline dehydrogenase fusion protein and expression in Escherichia coli and Nicotiana tabacum. Escherichia coli cells expressing the fusion protein are able to grow to higher final densities and to accumulate more glycine betaine than cells expressing choline dehydrogenase alone

Munoz-Clares, R.A.; Gonzalez-Segura, L.; Mujica-Jimenez, C.; Contreras-Diaz, L. Ligand-induced conformational changes of betaine aldehyde dehydrogenase from Pseudomonas aeruginosa and Amaranthus hypochondriacus L. leaves affecting the reactivity of the catalytic thiol (2003), Chem. Biol. Interact., 143-144, 129-137.
Organisms: Amaranthus hypochondriacus, Pseudomonas aeruginosa
Inhibitors (-): methyl methanethiosulfonate (in absence of ligands, the kinetics of inactivation is biphasic, suggesting the existence of two enzyme conformers differing in the reactivity of their catalytic thiolate. Preincubation with NADH or betaine aldehyde prior to the chemical modification brings about active site rearrangements that result in an import decrease in the inactivation rate. Binding of NAD+ increases the rate of inactivation after prolonged preincubation) [Amaranthus hypochondriacus]; methyl methanethiosulfonate (in absence of ligands, the kinetics of inactivation is biphasic, suggesting the existence of two enzyme conformers differing in the reactivity of their catalytic thiolate. Preincubation with coenzyme or the aldehyde prior to the chemical modification brings about active site rearrangements that result in an import decrease in the inactivation rate) [Pseudomonas aeruginosa]
Source tissue: leaf [Amaranthus hypochondriacus]
Oxidation stability: conformational change induced by coenzyme or the aldehyde might be important for both proper enzyme function and protection against oxidation [Pseudomonas aeruginosa, Amaranthus hypochondriacus]

Valenzuela-Soto, E.M.; Velasco-Garcia, R.; Mujica-Jimenez, C.; Gaviria-Gonzalez, L.L.; Munoz-Clares, R.A. Monovalent cations requirements for the stability of betaine aldehyde dehydrogenase from Pseudomonas aeruginosa, porcine kidney and amaranth leaves (2003), Chem. Biol. Interact., 143-144, 139-148.
Organisms: Amaranthus hypochondriacus, Pseudomonas aeruginosa, Sus scrofa
Metals and ions: K+ (required for maintenance of its active conformation. At low concentrations, the enzyme is totally inactivated upon removal of K+. NAD+ protects against inactivation by absence of K+, betaine aldehyde affords partial protection. NH4+ but not Na+ can mimic the effect of K+. At pH 7.0 in the absence of K+ in a buffer of low ionic strength, the active tetrameric form dissociates into inactive monomers) [Pseudomonas aeruginosa]; K+ (required for maintenance of its active conformation. At low concentrations, the enzyme is totally inactivated upon removal of K+. NAD+ protects against inactivation by absence of K+, betaine aldehyde incrrases the inactivation rate of the enzyme. NH4+ but not Na+ can mimic the effect of K+. At pH 7.0 in the absence of K+ in a buffer of low ionic strength, the active tetrameric form dissociates into inactive monomers) [Sus scrofa]; Na+ (can mimic the effect of K+) [Sus scrofa]; NH4+ (can mimic the effect of K+) [Sus scrofa, Pseudomonas aeruginosa]
Source tissue: kidney [Sus scrofa]; leaf [Amaranthus hypochondriacus]
Subunits: tetramer (at pH 7.0 in the absence of K+ in a buffer of low ionic strength, the active tetrameric form dissociates into inactive dimers) [Sus scrofa]; tetramer (at pH 7.0 in the absence of K+ in a buffer of low ionic strength, the active tetrameric form dissociates into inactive monomers) [Pseudomonas aeruginosa]
Stability: the enzyme is stable in absence of K+ even at very low enzyme concentrations [Amaranthus hypochondriacus]
Names used: BADH [Sus scrofa, Pseudomonas aeruginosa, Amaranthus hypochondriacus]

Velasco-Garcia, R.; Chacon-Aguilar, V.M.; Hervert-Hernandez, D.; Munoz-Clares, R.A. Inactivation of betaine aldehyde dehydrogenase from Pseudomonas aeruginosa and Amaranthus hypochondriacus L. leaves by disulfiram (2003), Chem. Biol. Interact., 143-144, 149-158.
Organisms: Amaranthus hypochondriacus, Pseudomonas aeruginosa
Inhibitors (-): Disulfiram (inactivates in a time- and dose-dependent manner, inactivation kinetics is biphasic with second-order inactivation rate constants at pH 7.5 of 6.8 per M per sec and 0.33 per M per sec, inactivation is faster in presence of NAD(P)+ than in absence, inactivation is increased by NAD(P)H and betaine aldehyde, reactivation by dithiothreitol, inactivation is reversible by glutathione) [Amaranthus hypochondriacus]; Disulfiram (inactivates in a time- and dose-dependent manner, inactivation kinetics is monophasic with a second-order inactivation rate constant at pH 6.0 of 4.9 per M per sec and at pH 8.8 of 1000 per M per sec, inactivation is faster in presence of NAD(P)+ than in absence, inactivation is protected by NAD(P)H and betaine aldehyde, reactivation by dithiothreitol, inactivation is reversible by glutathione) [Pseudomonas aeruginosa]
Source tissue: leaf [Pseudomonas aeruginosa, Amaranthus hypochondriacus]
Names used: BADH [Pseudomonas aeruginosa, Amaranthus hypochondriacus]

Incharoensakdi, A.; Hibino, T.; Takabe, T. Glu103Gln site-directed mutation causes an alteration in physical properties of spinach betaine aldehyde dehydrogenase (2002), J. Biochem. Mol. Biol. Biophys., 6, 243-248.
Organisms: Spinacia oleracea
Activators (+): glycine betaine (activates the wild-type enzyme but not the mutant enzyme)
Inhibitors (-): (NH4)2SO4 (mutant enzyme is less sensitive to inhibition than wild-type enzyme); choline (mutant enzyme shows stronger inhibition compared to wild-type enzyme); Isovaleraldehyde (wild-type enzyme shows stronger inhibition than the mutant enzyme); NaCl (mutant enzyme is slightly more sensitive to inhibition than wild-type enzyme)
Variants: E103Q (mutant enzyme is slightly more sensitive to inhibition by NaCl but less sensitive to inhibition by (NH4)2SO4. Glycine betaine activates the wild-type enzyme but not the mutant enzyme. Mutant enzyme shows stronger inhibition by choline compared to wild-type enzyme. Wild-type enzyme shows stronger inhibition by isovaleraldehyde than the mutant enzyme.Mutant enzyme exhibits a broader temperature optimum than the wild-type enzyme. Mutant enzyme appears to be more heat labile than the wild-type enzyme. Mutant enzyme is less stable than the wild-type enzyme in the pH-range 5-11. Mutant enzyme and wild-type enzyme are protected by NAD+ against thermal inactivation in a similar manner. Neither glycine betaine nor NaCl can afford protection against thermal inactivation in the mutant enzyme whereas some protection is observed in the wild-type enzyme)
pH optimum: mutant enzyme E103Q exhibits a broader temperature optimum than the wild-type enzyme
pH stability: 5-11 (mutant enzyme is less stable than the wild-type enzyme in the pH-range 5-11)
Thermal stability: mutant enzyme E103Q appears to be more heat labile than the wild-type enzyme. Mutant enzyme E103Q and wild-type enzyme are protected by NAD+ against thermal inactivation in a similar manner. Neither glycine betaine nor NaCl can afford protection against thermal inactivation in the mutant enzyme whereas some protection is observed in the wild-type enzyme
Cloning: mutant enzyme E103Q expressed in Escherichia coli
Names used: BADH; betaine aldehyde dehydrogenase

Gruez, A.; Roig-Zamboni, V.; Grisel, S.; Salomoni, A.; Valencia, C.; Campanacci, V.; Tegoni, M.; Cambillau, C. Crystal structure and kinetics identify Escherichia coli YdcW gene product as a medium-chain aldehyde dehydrogenase (2004), J. Mol. Biol., 343, 29-41.
Organisms: Escherichia coli
Substrates and products: acetaldehyde + NAD+ + H2O -> acetate + NADH + H+; acetaldehyde + NADP+ + H2O -> acetate + NADPH + H+; benzaldehyde + NAD+ + H2O -> benzoate + NADH + H+; benzaldehyde + NADP+ + H2O -> benzoate + NADPH + H+; betaine aldehyde + NAD+ + H2O -> betaine + NADH + H+ (more active on medium-chain aldehydes than on betaine aldehyde); betaine aldehyde + NADP+ + H2O -> betaine + NADPH + H+ (more active on medium-chain aldehydes than on betaine aldehyde); butyraldehyde + NAD+ + H2O -> butyrate + NADH + H+; butyraldehyde + NADP+ + H2O -> butyrate + NADPH + H+; DL-glyceraldehyde + NAD+ + H2O -> glycerate + NADH + H+; DL-glyceraldehyde + NADP+ + H2O -> glycerate + NADPH + H+; formaldehyde + NAD+ + H2O -> formate + NADH + H+; formaldehyde + NADP+ + H2O -> formate + NADPH + H+; glycolaldehyde + NAD+ + H2O -> glycolate + NADH + H+; glycolaldehyde + NADP+ + H2O -> glycolate + NADPH + H+; isovaleraldehyde + NAD+ + H2O -> isovalerate + NADH + H+; isovaleraldehyde + NADP+ + H2O -> isovalerate + NADPH + H+; methylglyoxal + NAD+ + H2O -> pyruvate + NADH + H+; methylglyoxal + NADP+ + H2O -> ? + NADPH + H+; p-nitrobenzaldehyde + NAD+ + H2O -> p-nitrobenzoate + NADH + H+; p-nitrobenzaldehyde + NADP+ + H2O -> p-nitrobenzoate + NADPH + H+; phenyl acetaldehyde + NAD+ + H2O -> phenyl acetate + NADH + H+; phenyl acetaldehyde + NADP+ + H2O -> phenyl acetate + NADPH + H+; propionaldehyde + NAD+ + H2O -> propionate + NADH + H+; propionaldehyde + NADP+ + H2O -> propionate + NADPH + H+; undecanal + NAD+ + H2O -> undecanoate + NADH + H+; undecanal + NADP+ + H2O -> undecanoate + NADPH + H+; valeraldehyde + NAD+ + H2O -> valerate + NADH + H+; valeraldehyde + NADP+ + H2O -> valerate + NADPH + H+
Cofactors: NAD+ (much better affinity for NAD+ than for NADP+); NADP+ (much better affinity for NAD+ than for NADP+)
KM: 0.0025 mM for NAD+ (pH 7.7, reaction with benzaldehyde); 0.004 mM for NAD+ (pH 7.7, reaction with isovaleraldehyde); 0.009 mM for NAD+ (pH 7.7, reaction with undecanal); 0.012 mM for NAD+ (pH 7.7, reaction with valeraldehyde); 0.05 mM for NAD+ (pH 7.7, reaction with phenyl acetaldehyde); 0.08 mM for NADP+ (pH 7.7, reaction with undecanal); 0.1 mM for benzaldehyde (pH 7.7, coenzyme NAD+); 0.2 mM for Valeraldehyde (pH 7.7, coenzyme NAD+); 0.2 mM for Isovaleraldehyde (pH 7.7, coenzyme NAD+); 0.27 mM for NADP+ (pH 7.7, reaction with valeraldehyde); 0.31 mM for NADP+ (pH 7.7, reaction with isovaleraldehyde); 0.5 mM for Butyraldehyde (pH 7.7, coenzyme NAD+); 0.5 mM for p-nitrobenzaldehyde (pH 7.7, coenzyme NAD+); 0.61 mM for NADP+ (pH 7.7, reaction with phenyl acetaldehyde); 0.8 mM for propionaldehyde (pH 7.7, coenzyme NAD+); 0.8 mM for NAD+ (pH 7.7, reaction with p-nitrobenzaldehyde); 1 mM for NADP+ (pH 7.7, reaction with p-nitrobenzaldehyde); 1.4 mM for NADP+ (pH 7.7, reaction with benzaldehyde); 1.8 mM for Betaine aldehyde (pH 7.7, coenzyme NADP+); 2-3 mM for Undecanal (pH 7.7, coenzyme NADP+); 2.5 mM for methylglyoxal (pH 7.7, coenzyme NAD+); 3.4 mM for Butyraldehyde (pH 7.7, coenzyme NADP+); 3.6 mM for acetaldehyde (pH 7.7, coenzyme NAD+); 3.8 mM for formaldehyde (pH 7.7, coenzyme NAD+); 4.1 mM for Valeraldehyde (pH 7.7, coenzyme NADP+); 4.3 mM for glycolaldehyde (pH 7.7, coenzyme NAD+); 6.5 mM for Betaine aldehyde (pH 7.7, coenzyme NAD+); 6.7 mM for benzaldehyde (pH 7.7, coenzyme NADP+); 9 mM for methylglyoxal (pH 7.7, coenzyme NADP+); 11 mM for D,L-glyceraldehyde (pH 7.7, coenzyme NADP+); 11.5 mM for glycolaldehyde (pH 7.7, coenzyme NADP+); 15 mM for Isovaleraldehyde (pH 7.7, coenzyme NADP+); 21 mM for propionaldehyde (pH 7.7, coenzyme NADP+); 28 mM for acetaldehyde (pH 7.7, coenzyme NADP+); 48 mM for D,L-glyceraldehyde (pH 7.7, coenzyme NAD+); 51 mM for phenyl acetaldehyde (pH 7.7, coenzyme NADP+); 106 mM for Undecanal (pH 7.7, coenzyme NAD+); 140 mM for phenyl acetaldehyde (pH 7.7, coenzyme NAD+)
Crystal structure: hanging-drop method
Names used: YdcW

Livingstone, J.R.; Maruo, T.; Yoshida, I.; Tarui, Y.; Hirooka, K.; Yamamoto, Y.; Tsutui, N.; Hirasawa, E. Purification and properties of betaine aldehyde dehydrogenase from Avena sativa (2003), J. Plant Res., 116, 133-140.
Organisms: Avena sativa
Natural substrates and products: betaine aldehyde + NAD+ + H2O -> betaine + NADH + H+ (the enzyme catalyzes the second step in the synthesis of the osmoprotectant glycine betaine)
Substrates and products: 1,3-diaminopropane + NAD+ + H2O -> ?; 3-aminopropionaldehyde + NAD+ + H2O -> 3-aminopropionate + NADH + H+; 4-guanidinobutyraldehyde + NAD+ + H2O -> 4-guanidinobutyrate + NADH + H+; aminoacetaldehyde + NAD+ + H2O -> aminoacetate + NADH + H+; betaine aldehyde + NAD+ + H2O -> betaine + NADH + H+; no activity with succinic semialdehyde
Cofactors: NAD+
KM: 0.00000054 mM for 3-aminopropionaldehyde (pH 8.7, 37°C); 0.0000041 mM for beta-NAD+; 0.000005 mM for Betaine aldehyde (pH 8.7, 37°C); 0.000024 mM for 4-guanidinobutyraldehyde (pH 8.7, 37°C); 0.00005 mM for 4-guanidinobutyraldehyde (pH 8.7, 37°C)
Specific activity: 0.0012 µmol/min/mg
Source tissue: shoot
Subunits: dimer (2 * 61000, SDS-PAGE)
Molecular weight: 61000 Da (2 * 61000, SDS-PAGE); 115000-120000 Da (gel filtration)
pH optimum: 8.6
Temperature optimum: 40 °C
pI: 6 (isoelectric focusing)
pH stability: 6.5 (most stable at)
Stability: addition of glycerol and 2-mercaptoethanol effectively stabilizes the enzyme
Names used: BADH

Kumar, S.; Dhingra, A.; Daniell, H. Plastid-expressed betaine aldehyde dehydrogenase gene in carrot cultured cells, roots, and leaves confers enhanced salt tolerance (2004), Plant Physiol., 136, 2843-2854.
Organisms: Daucus carota
Substrates and products: betaine aldehyde + NAD+ + H2O -> betaine + NADH + H+
Cofactors: NAD+
Cloning: high-level expression of betaine aldehyde dehydrogenase in cultured cells, roots, and leaves of carrot via plastid genetic engineering. Homoplasmic transgenic plants that exhibit high levels of salt tolerance are regenerated from bombarded cell cultures via somatic embryogenesis. Transformation efficiency of carrot somatic embryos is very high, with one transgenic event per approximately seven bombarded plates under optimal conditions. In vitro transgenic carrot cells transformed with the badh transgene are visually green in color when compared to untransformed carrot cells, this offers a visual selection for transgenic lines. Transgenic carrot plants expressing BADH grow in presence of high concentrations of NaCl, up to 400 mM

Moghaieb, R.E.A.; Saneoka, H.; Fujita, K. Effect of salinity on osmotic adjustment, glycinebetaine accumulation and the betaine aldehyde dehydrogenase gene expression in two halophytic plants, Salicornia europaea and Suaeda maritima (2004), Plant Sci., 166, 1345-1349.
Organisms: Salicornia europaea, Suaeda maritima
Natural substrates and products: betaine aldehyde dehydrogenase gene expression in leaves increases with salt stress [Suaeda maritima, Salicornia europaea]
Source tissue: leaf [Suaeda maritima, Salicornia europaea]

Velasco-Garcia, R.; Gonzalez-Segura, L.; Munoz-Clares, R.A. Steady-state kinetic mechanism of the NADP+- and NAD+-dependent reactions catalysed by betaine aldehyde dehydrogenase from Pseudomonas aeruginosa (2000), Biochem. J., 352, 675-683.
Organisms: Pseudomonas aeruginosa
Reaction and mechanism: betaine aldehyde + NAD+ + H2O = betaine + NADH + 2 H+ (steady-state ordered mechanism, in which NAD+ binds first and NADH leaves last)
Substrates and products: betaine aldehyde + NAD+ + H2O -> betaine + NADH + H+; betaine aldehyde + NADP+ + H2O -> betaine + NADPH + H+
Cofactors: NAD+; NADP+
Inhibitors (-): betaine (product inhibition); NADH (product inhibition); NADPH (product inhibition)
Ki: 0.047 mM for NADH (30°C, pH 8.0); 0.185 mM for NADPH (30°C, pH 8.0); 0.209 mM for betaine (30°C, pH 8.0, cosubstrate NADP+); 0.289 mM for betaine (30°C, pH 8.0, cosubstrate NAD+)
KM: 0.083 mM for NAD+ (30°C, pH 8.0); 0.385 mM for NADP+ (30°C, pH 8.0); 0.434 mM for Betaine aldehyde (30°C, pH 8.0, cosubstrate NADP+); 0.506 mM for Betaine aldehyde (30°C, pH 8.0, cosubstrate NAD+)
kcat: 261 s-1 for NAD+ (30°C, pH 8.0); 276 s-1 for NADP+ (30°C, pH 8.0)

Velasco-Garcia, R.; Villalobos, M.A.; Ramirez-Romero, M.A.; Mujica-Jimenez, C.; Iturriaga, G.; Munoz-Clares, R.A. Betaine aldehyde dehydrogenase from Pseudomonas aeruginosa: cloning, over-expression in Escherichia coli, and regulation by choline and salt (2006), Arch. Microbiol., 185, 14-22.
Organisms: Pseudomonas aeruginosa
Protein: betB (Q9HTJ1)
Natural substrates and products: betaine aldehyde + NAD+ + H2O <=> glycine betaine + NADH + 2 H+
Cofactors: NAD+
Specific activity: 0.006 µmol/min/mg (culture conditions, 11.1 mM glucose and 15 mM NH4Cl); 0.012 µmol/min/mg (culture conditions, 11.1 mM glucose, 15 mM NH4Cl and 0.4 M NaCl); 0.211 µmol/min/mg (culture conditions, 11.1 mM glucose, 20 mM choline and 0.4 M NaCl); 0.215 µmol/min/mg (culture conditions, 11.1 mM glucose and 20 mM choline); 0.492 µmol/min/mg (culture conditions, 20 mM choline and 0.4 M NaCl); 0.571 µmol/min/mg (culture conditions, 20 mM choline)
Subunits: tetramer (4 x 61000, SDS-PAGE)
Molecular weight: 53330 Da (monomer, amino acid sequence); 61000 Da (SDS-PAGE, Coomassie blue staining and Western blot)
pH optimum: 8 (activity assay)
Temperature optimum: 30 °C (activity assay)
Cloning: the gene betB, encoding for Pseudomonas aeruginosa betaine-aldehyde dehydrogenase, is cloned into a pCAL-n vector for sequencing and protein expression in Escherichia coli
Purification: purified on Q-Sepharose fast flow and 2', 5'-ADP-Sepharose columns, 28 mg of pure protein per liter of culture are yielded
Application: medicine (Pseudomonas aeruginosa is an important pathogen, glycine betaine could play an important physiological role under the conditions present in the infection sites)
Names used: BADH; betaine aldehyde:NAD(P)+ oxidoreductase; betaine-aldehyde dehydrogenase

Velasco-Garcia, R.; Zaldivar-Machorro, V.J.; Mujica-Jimenez, C.; Gonzalez-Segura, L.; Munoz-Clares, R.A. Disulfiram irreversibly aggregates betaine aldehyde dehydrogenase--a potential target for antimicrobial agents against Pseudomonas aeruginosa (2006), Biochem. Biophys. Res. Commun., 341, 408-415.
Organisms: Pseudomonas aeruginosa
Natural substrates and products: betaine aldehyde + NAD(P)+ + H2O => glycine betaine + NAD(P)H + 2 H+
Cofactors: NADP+
Inhibitors (-): 5,5'-dithiobis[2-nitrobenzoic acid] (the effect of the thiol reagent DTNB on the native enzyme structure of the wild type enzyme and the mutants is examined); bis[diethylthiocarbamyl]disulfide (the effect of the thiol reagent disulfiram on the native enzyme structure of the wild type enzyme and the mutants is examined); S-methylmethanesulfonate (the effect of the thiol reagent MMTS on the native enzyme structure of the wild type enzyme and the mutants is examined)
Variants: C286A (cysteine 286 plays an important role in the maintenance ot the tetrameric structure); C353A (cysteine 353 not essential for enzyme activity); C377A (cysteine 377 not essential for enzyme activity); C439A (cysteine 439 not essential for enzyme activity)
Subunits: tetramer
pH optimum: 8 (activity assay)
Temperature optimum: 30 °C (activity assay)
Cloning: wild type Pseudomonas aeruginosa betaine aldehyde dehydrogenase and the four mutants C353A, C377A, C439A and C286A
Purification: purified to homogeneity following a two-step procedure
Application: medicine (betaine aldehyde dehydrogenase is a potential target for antimicrobial agents against Pseudomonas aeruginosa)
Names used: betaine aldehyde dehydrogenase; betaine aldehyde:NAD(P)+ oxidoreductase; PaBADH

Gonzalez-Segura, L.; Velasco-Garcia, R.; Rudino-Pinera, E.; Mujica-Jimenez, C.; Munoz-Clares, R.A. Site-directed mutagenesis and homology modeling indicate an important role of cysteine 439 in the stability of betaine aldehyde dehydrogenase from Pseudomonas aeruginosa (2005), Biochimie, 87, 1056-1064.
Organisms: Pseudomonas aeruginosa
Natural substrates and products: betaine aldehyde + NAD(P)+ + H2O => glycine betaine + NAD(P)H + 2 H+
Cofactors: NAD(P)+
KM: for the mutants and wild-type enzymes KM NADP+ varies within 0.060 and 0.107 mM, KM NAD+ within 0.254 and 0.411 mM, KM betaine aldehyde within 0.270 and 0.434 mM
Specific activity: 75 µmol/min/mg (mutant C439V); 102 µmol/min/mg (mutant C439S); 138 µmol/min/mg (mutant C353A); 165 µmol/min/mg (mutant C377A); 189 µmol/min/mg (mutant C439A); 196 µmol/min/mg (wild-type enzyme)
Variants: C353A (steady-state kinetic and structure not significantly affected); C377A (steady-state kinetic and structure not significantly affected); C439A (steady-state kinetic and structure not significantly affected, stability severely reduced); C439S (steady-state kinetic and structure not significantly affected, stability severely reduced); C439V (steady-state kinetic and structure not significantly affected, stability severely reduced)
Subunits: homotetramer
Thermal stability: 34.3 °C (apparent T50 mutant C439V); 37 °C (apparent T50 mutant C439S); 43.6 °C (apparent T50 mutant C439A); 46 °C (apparent T50 mutant C377A); 49.4 °C (apparent T50 mutant C353A); 50.7 °C (apparent T50 wild-type enzyme)
Purification: purified to homogeneity following a two-step procedure, proteins expressed in Escherichia coli
Application: medicine (betaine aldehyde dehydrogenase is a potential target for antimicrobial agents against Pseudomonas aeruginosa)
Names used: BADH; betaine aldehyde dehydrogenase; betaine aldehyde:NAD+ oxidoreductase

Oishi, H.; Ebina, M. Isolation of cDNA and enzymatic properties of betaine aldehyde dehydrogenase from Zoysia tenuifolia (2005), J. Plant Physiol., 162, 1077-1086.
Organisms: Zoysia tenuifolia
Protein: Q6BD86, Q6BD88, Q6BD90, Q6BD91, Q6BD93, Q6BD95, Q6BD99, Q6BDA3, Q6BDA4 (Q6BD86: positive clone isolated after a cDNA library screening coding for a betaine aldehyde dehydrogenase isozyme; Q6BD88: positive clone isolated after a cDNA library screening coding for a betaine aldehyde dehydrogenase isozyme; Q6BD90: positive clone isolated after a cDNA library screening coding for a betaine aldehyde dehydrogenase isozyme; Q6BD91: positive clone isolated after a cDNA library screening coding for a betaine aldehyde dehydrogenase isozyme; Q6BD93: positive clone isolated after a cDNA library screening coding for a betaine aldehyde dehydrogenase isozyme; Q6BD95: positive clone isolated after a cDNA library screening coding for a betaine aldehyde dehydrogenase isozyme; Q6BD99: positive clone isolated after a cDNA library screening coding for a betaine aldehyde dehydrogenase isozyme; Q6BDA3: positive clone isolated after a cDNA library screening coding for a betaine aldehyde dehydrogenase isozyme; Q6BDA4: positive clone isolated after a cDNA library screening coding for a betaine aldehyde dehydrogenase isozyme)
Natural substrates and products: betaine aldehyde + NAD+ + H2O -> glycine betaine + NADH + H+
Substrates and products: 3-aminopropionaldehyde + NAD+ + H2O -> 3-aminopropionic acid + NADH + H+; 4-aminobutyraldehyde + NAD+ + H2O -> 4-aminobutyric acid + NADH + H+
Cofactors: NAD+
Inhibitors (-): NaCl (100 mM about 70% activity to 500 mM about 40% activity; 100 mM about 70% activity to 500 mM about 40% activity; 100 mM about 70% activity to 500 mM about 40% activity; 100 mM about 70% activity to 500 mM about 40% activity; 100 mM about 70% activity to 500 mM about 40% activity; 100 mM about 70% activity to 500 mM about 40% activity; 100 mM about 70% activity to 500 mM about 40% activity; 100 mM about 70% activity to 500 mM about 40% activity; 100 mM about 70% activity to 500 mM about 40% activity)
KM: 0.004 mM for 3-aminopropionaldehyde; 0.049 mM for 4-Aminobutyraldehyde; 0.291 mM for Betaine aldehyde
Molecular weight: 55500 Da (estimated by SDS-PAGE)
pH optimum: 8 (activity assay); 9.5 (measurement of enzyme activity in dependence on pH, activity is strongly affected by the used buffer at the same pH)
Temperature optimum: 25 °C (activity assay)
Cloning: into the pCR2.1-TOPO and pGEX-6p-2 vector for sequencing of the coding region and expression of the enzyme in Escherichia coli BL21, respectively
Purification: on GSTrap FF columns
Names used: BADH; betaine aldehyde dehydrogenase; ZBD1; Zoysia betaine aldehyde dehydrogenase 1

Wang, S.; Yao, Q.; Tao, J.; Qiao, Y.; Zhang, Z. Co-ordinate expression of glycine betaine synthesis genes linked by the FMDV 2A region in a single open reading frame in Pichia pastoris (2007), Appl. Microbiol. Biotechnol., 77, 891-899.
Organisms: Suaeda salsa
Protein: BADH (Q155V4)
Natural substrates and products: betaine aldehyde + NAD+ + H2O -> glycine betaine + NADH + H+ (glycine betaine synthesis; two-step oxidation involving choline monooxygenase and BADH; product: recombinant yeasts transformed with the two genes CMO and BADH exhibited higher tolerance to salt, methanol and high temperature stress.)
Cofactors: NAD+
Activators (+): methanol (used in the assay as activating compound in concentration of 0.5% for 96 h)
Inhibitors (-): NaCl (Yeast strains containing the BADH gene from Suaeda salsa were streaked on YPD medium supplemented with 0.5% methanol and different NaCl concentrations (0-1.5 mol/l). Salt tolerance is examined after incubation at 30°C for 3 days. Growth of yeast strains A764, A765, A767 and YPIC3 is severely suppressed containing 0.8 mol/l NaCl and completely inhibited on 1.0 mol/l NaCl without methanol induction. However, induced with 0.5% of methanol, A764, A765 and A767 grow well but YPIC3 is suppressed greatly on YPD medium containing 1.0 mol/l NaCl. A764, A765, and A767 can resist 1.2 mol/l NaCl and can grow a little on 1.5 mol/l NaCl with 0.5% of methanol induction.)
Specific activity: 19.63 µmol/min/mg (cloned in strain A764 and extracted, incubating at 30°C for 96 h in presence of 0.5% of methanol. Activity was measured spectrophotometrically at 340 nm in 1 ml assay buffer (50 mmol HEPES-KOH (pH 8.0), 1 mmol EDTA, 5 mmol DTT, 1 mmol NAD+, 1 mmol betaine aldehyde) at 25°C, supplemented with 50 microliter protein extract. Activity is calculated using an extinction coefficient of 6.220 M/cm for NADH. One unit of enzyme activity is defined as the amount converting 1 nmol of NAD+ per min)
Source tissue: leaf (used for isolating RNA); plant; root (used for isolating RNA)
Temperature range: results indicate that the tolerance of the recombinant yeasts to high temperature stress is improved remarkably as a result of improving glycine betaine content in the yeasts expressing betaine synthesis genes from Suaeda salsa
Cloning: cloned in different strains (A764, A765, A767 and YPIC3) of Pichia pastoris
Names used: BADH; betaine aldehyde dehydrogenase